Crispld1 (MGI:MGI:1934666)
Organism: Mus musculus
Type: Gene Ontology causal activity model

Annotated activities:
- Crispld1 has no recorded molecular function [no data found: GO_REF:0000015]
- Crispld1 acts causally upstream of or within hematopoietic stem cell homeostasis [mutant phenotype: PMID 26880577]